Olfr255 (MGI:MGI:3030089)
Organism: Mus musculus
Type: Gene Ontology causal activity model

Annotated activities:
- Olfr255 acts causally upstream of or within sensory perception of smell [sequence alignment: PMID 14611657]
- Olfr255 acts causally upstream of or within G protein-coupled receptor signaling pathway [sequence alignment: PMID 14611657]
- Olfr255 has olfactory receptor activity [sequence alignment: PMID 14611657]
Other statements:
- Olfr255 (located in membrane) [sequence alignment: PMID 14611657]